delta-tocopherol
Homo sapiens, Comparative Toxicogenomics Database, MeSH C479072

Interactions in context:
- [Tretinoin co-treated with delta-tocopherol] results in increased expression of CRABP2 mRNA (PMID 15225641)

Effects on cell and tissue processes:
- [gamma-Tocopherol co-treated with delta-tocopherol] results in increased apoptotic DNA fragmentation, in Prostate, Cell Line, Tumor (PMID 15596715)
- [gamma-Tocopherol co-treated with delta-tocopherol] results in increased apoptotic process, in Prostate, Cell Line, Tumor (PMID 15596715)
- [gamma-Tocopherol co-treated with delta-tocopherol] results in decreased cell population proliferation, in Prostate, Cell Line, Tumor (PMID 15596715)
